Regulator: PYCARD
Type: protein
Organism: Homo sapiens
Identifier: Q9ULZ3
Protein name: Apoptosis-associated speck-like protein containing a CARD

Targets:
PYCARD is a component of AIM2 inflammasome (complex). PMID 30288079
PYCARD is a component of NLRC4 inflammasome (complex). PMID 30288079
PYCARD is a component of NLRP1 inflammasome (complex). PMID 30288079
PYCARD is a component of NLRP3 inflammasome (complex). PMID 30288079
PYCARD is a component of Pyrin inflammasome (complex). PMID 30288079
PYCARD up-regulates BAX by relocalization. PMID 16964285